6-phosphogluconate dehydrogenase, decarboxylating 2 (GND2, YGR256W, UniProt P53319)

Organism: Saccharomyces cerevisiae S288C
EC: 1.1.1.44
General function: Involved in oxidoreductase activity
Specific function: Catalyzes the oxidative decarboxylation of 6- phosphogluconate to ribulose 5-phosphate and CO(2), with concomitant reduction of NADP to NADPH

Pathways:
Glutathione metabolism (PW002395); Glutathione metabolism (ec00480); Pentose phosphate pathway (ec00030)

Reactions:
6-Phosphogluconic acid + NADP => Carbon dioxide + NADPH + D-ribulose 5-phosphate

Metabolites:
6-Phosphogluconic acid; NADPH; NADP; Carbon dioxide; D-ribulose 5-phosphate

Gene Ontology:
Function: cofactor binding; oxidoreductase activity, acting on CH-OH group of donors; oxidoreductase activity, acting on the CH-OH group of donors, NAD or NADP as acceptor; NADP or NADPH binding; coenzyme binding; catalytic activity; binding; phosphogluconate dehydrogenase (decarboxylating) activity; nucleotide binding; oxidoreductase activity
Process: small molecule metabolic process; alcohol metabolic process; monosaccharide metabolic process; hexose metabolic process; glucose metabolic process; metabolic process; glucose catabolic process; pentose-phosphate shunt; oxidation reduction

References:
PMID 9133741, PMID 9169869, PMID 17322287, PMID 14562106